Pathway: L-proline biosynthesis
Organism: Bacillus anthracis

Class: Amino-acid biosynthesis

Sub-pathway: L-glutamate 5-semialdehyde from L-glutamate
Step 1 of 2: Glutamate 5-kinase, gene proB (BA_2993), UniProt Q81P26, EC 2.7.2.11
  L-glutamate + ATP = L-glutamyl 5-phosphate + ADP [RHEA:14877]
  Location: Cytoplasm
  Evidence for the pathway: by sequence model
Step 2 of 2: Gamma-glutamyl phosphate reductase, gene proA (BA_2992), UniProt Q81P27, EC 1.2.1.41
  L-glutamate 5-semialdehyde + phosphate + NADP(+) = L-glutamyl 5-phosphate + NADPH + H(+) [RHEA:19541]
  Location: Cytoplasm
  Evidence for the pathway: by sequence model

Sub-pathway: L-glutamate 5-semialdehyde from L-ornithine
Step 1 of 1: Ornithine aminotransferase, gene rocD (BA_1154), UniProt Q81TV3, EC 2.6.1.13
  a 2-oxocarboxylate + L-ornithine = L-glutamate 5-semialdehyde + an L-alpha-amino acid [RHEA:13877]
  Cofactors: pyridoxal 5'-phosphate
  Location: Cytoplasm
  Function: Catalyzes the interconversion of ornithine to glutamate semialdehyde.
  Evidence for the pathway: by sequence model
